cdkl1 (ZFIN:ZDB-GENE-040808-34)
Organism: Danio rerio
Type: Gene Ontology causal activity model

Annotated activities:
- cdkl1 has ATP binding [sequence similarity: PMID 29574323]
- cdkl1 acts causally upstream of or within protein phosphorylation [direct assay: PMID 21747697]
- cdkl1 has protein kinase activity [direct assay: PMID 21747697]
- cdkl1 has protein serine/threonine kinase activity [sequence similarity: PMID 29574323]